ATG32 (SGD:S000001408)
Organism: Saccharomyces cerevisiae S288C
Type: Gene Ontology causal activity model

Annotated activities:
- ATG32 has mitochondrion autophagosome adaptor activity [mutant phenotype, physical interaction: PMID 27992522, PMID 40899612]
- ATG32 acts in autophagy of mitochondrion [mutant phenotype: PMID 19619495]
- ATG32 acts in mitochondria-nucleus signaling pathway [genetic interaction: PMID 30298458]
Other statements:
- ATG32 (located in mitochondrial outer membrane) [direct assay: PMID 19619494]
- ATG32 (located in mitochondrion) [direct assay: PMID 29673596]